yrkC to yrzN operon
Bacillus subtilis 168, SubtiWiki

Genes in order:
1. yrkC (BSU_26560): unknown
2. yrzN (BSU_26559): unknown

Sigma factor: sigK
